FOXR1 (Homo sapiens): relations recorded in Comparative Toxicogenomics Database

FOXR1 is affected by 8-Br-cAMP [PMID 22079614]; Arsenic [PMID 25304211]; cadmium atom [PMID 35301059]; silicon dioxide [PMID 25895662].